Organism: Arabidopsis thaliana
Assembly: Heterotetramer

Components:
- jasmonates (CHEBI:24937), 1 copy
- zinc(2+) (CHEBI:29105), 3 copies
- COI1 (Coronatine-insensitive protein 1, UniProt O04197), 1 copy
- CUL1 (Cullin-1, UniProt Q94AH6), 1 copy
- ASK10 (SKP1-like protein 10, UniProt Q9LSX8), 1 copy
- RBX1B (RING-box protein 1b, UniProt Q9M2B0), 1 copy

EC: 2.3.2.27
Evidence: biological system reconstruction evidence based on inference from background scientific knowledge used in manual assertion (ECO:0005547)
References: PMID 21554755, PMID 20927106

Complex: SCF(COI1) ubiquitin ligase complex, variant CUL1-RBX1B-ASK10
Complex Portal accession: CPX-1458
Also called: Cullin-RING E3 ubiquitin ligase 1; Cullin-Really Interesting New Gene E3 Ligase 1; SCF-COI1 ubiquitin-ligase complex; CRL1 complex; Cullin-RING Ligase 1 complex; Cullin-RING ubiquitin Ligase 1 complex

SCF(COI1) is a member of the SCF (Skp1-Cullin-F-box) E3 ubiquitin ligase family, which catalyse the last step of ubiquitination cascade, promoting transfer of ubiquitin from an E2 enzyme to form a covalent bond with a substrate lysine. It perceives jasmonate signal and degrades Jasmonate ZIM Domain (JAZ) proteins, which repress the transcription factor MYC2 (Q39204) that binds to cis-acting elements of jasmonate response genes.

Properties: CUL1 is rigid and elongated and functions as a scaffold in the complex. ASK10 binds to the N-terminal Cullin repeat region 1 of CUL1 (CR1) and acts as an adapter recruiting the F-box protein COI1 which binds jasmonate and the substrate JAZ proteins. RBX1B binds to the C-terminal cullin-homology domain of CUL1 (CH) and recruits the E2 enzyme. N-terminal tri-helical F-box motif of COI1 binds to ASK10 via its C-terminal horseshoe-shaped solenoid domain formed by 18 tandem leucine-rich repeats (LRR). The top surface of the COI1 LRR domain has three long intra-repeat loops (loop-2, loop-12 and loop-14) that are involved in hormone and polypeptide substrate binding. The short Glu200-Val220 sequence of JAZ family protein TIFY10A (Q9LMA8) functions as the JAZ1 degron. Inositol pentakisphosphate functions as a cofactor of COI1 and potentiates jasmonate perception by the complex.

Gene Ontology: SCF ubiquitin ligase complex (GO:0019005); jasmonic acid mediated signaling pathway (GO:0009867); response to jasmonic acid (GO:0009753)